Enzyme: TTBK1
Species: Rattus norvegicus
Database: iPTMnet
Note: the organism is that of the substrates

Substrates (phosphorylation sites) (1):
- Mapt (microtubule-associated protein tau): S513 (UniProt); PMID 22673903
